AMP biosynthesis via de novo pathway in Salmonella heidelberg (strain SL476)

Class: Purine metabolism

Sub-pathway: AMP from IMP
Step 1 of 2: Adenylosuccinate synthetase, gene purA (SeHA_C4784), UniProt B4TFB1, EC 6.3.4.4
  IMP + L-aspartate + GTP = N(6)-(1,2-dicarboxyethyl)-AMP + GDP + phosphate + 2 H(+) [RHEA:15753]
  Cofactors: Mg(2+)
  Location: Cytoplasm
  Evidence for the pathway: by sequence model
